Pathway: D-tagatose 6-phosphate degradation
Organism: Lactococcus lactis subsp. lactis (Streptococcus lactis)

Class: Carbohydrate metabolism

Sub-pathway: D-glyceraldehyde 3-phosphate and glycerone phosphate from D-tagatose 6-phosphate
Step 1 of 2: Tagatose-6-phosphate kinase, gene lacC, UniProt P23391, EC 2.7.1.144
  D-tagatofuranose 6-phosphate + ATP = D-tagatofuranose 1,6-bisphosphate + ADP + H(+) [RHEA:12420]
  Evidence for the pathway: by sequence model
Step 2 of 2: Tagatose 1,6-diphosphate aldolase, gene lacD, UniProt P26593, EC 4.1.2.40
  D-tagatofuranose 1,6-bisphosphate = D-glyceraldehyde 3-phosphate + dihydroxyacetone phosphate [RHEA:22948]
